MNXR192982: cytochrome-c oxidase

Reaction: 4 PMF (MNXM01) [side 1] + 4 an oxidized cytochrome c6 (MNXM1136552) [side 1] + 2 H2O (WATER) [side 2] = 4 PMF (MNXM01) [side 2] + 4 a reduced cytochrome c6 (MNXM1136754) [side 1] + 4 H(+) (MNXM1) [side 1] + O2 (MNXM735438) [side 2]
Mass and charge balanced. Transport between compartments.
Compounds:
- PMF (MNXM01; mnx:PMF), H, charge 1, SMILES [H+]
- an oxidized cytochrome c6 (MNXM1136552; metacycM:Oxidized-Cytochromes-C6), C34H32FeN4O4S2*2, charge -1, SMILES [*]SC(C)C1=C(C)C2=CC3=C(C(C)S[*])C(C)=C4C=C5C(C)=C(CCC(=O)[O-])C6=[N+]5[Fe-]5(N7C(=CC1=[N+]25)C(C)=C(CCC(=O)[O-])C7=C6)N43
- H2O (WATER; mnx:WATER), H2O, charge 0, SMILES [H]O[H]
- a reduced cytochrome c6 (MNXM1136754; metacycM:Reduced-Cytochromes-C6), C34H32FeN4O4S2*2, charge -2, SMILES [*]SC(C)C1=C(C)C2=CC3=C(C(C)S[*])C(C)=C4C=C5C(C)=C(CCC(=O)[O-])C6=[N+]5[Fe-2]5(N7C(=CC1=[N+]25)C(C)=C(CCC(=O)[O-])C7=C6)N43
- H(+) (MNXM1; mnx:PROTON), H, charge 1, SMILES [H+]
- O2 (MNXM735438; chebi:15379), O2, charge 0, SMILES O=O
EC numbers: 7.1.1.9 (cytochrome-c oxidase)

The same reaction in each source database:
- MetaCyc RXN-21237: dioxygen [outside] + 8 H+ [outside] + 4 a reduced cytochrome c6 [inside] => 4 H+ [inside] + 2 H2O [outside] + 4 an oxidized cytochrome c6 [inside]
